probable enoyl-CoA hydratase/isomerase (PA2767)

Organism: Pseudomonas aeruginosa PAO1
Location: Cytoplasmic
General function: metabolic process
Specific function: catalytic activity

Reactions
D-3-HYDROXYACYL-COA => TRANS-D2-ENOYL-COA + Water
D-3-HYDROXYACYL-COA => Cis-2-enoyl-CoAs + Water
L-3-HYDROXYACYL-COA => TRANS-D2-ENOYL-COA + Water
Long-Chain-3S-Hydroxyacyl-CoAs => Long-Chain-Trans-23-Dehydroacyl-CoA + Water

Gene Ontology
Function: catalytic activity
Process: metabolic process